Pathway: exopolysaccharide biosynthesis
Organism: Rhizobium meliloti (strain 1021) (Ensifer meliloti) (Sinorhizobium meliloti)

Class: Glycan metabolism

Member: Sensor protein ChvG, gene chvG (R00043), UniProt P72292, EC 2.7.13.3
  ATP + protein L-histidine = ADP + protein N-phospho-L-histidine.
  Location: Cell inner membrane; Multi-pass membrane protein
  Function: Member of a two-component regulatory system ChvG(ExoS)/ChvI involved in regulating the production of succinoglycan. Activates ChvI by phosphorylation.
Member: Transcriptional regulatory protein ChvI, gene chvI (R00044), UniProt P50350
  Cofactors: Mg(2+)
  Location: Cytoplasm
  Function: Member of a two-component regulatory system ChvG(ExoS)/ChvI involved in regulating the production of succinoglycan.
Member: Endo-1,3-1,4-beta-glycanase EglC, gene eglC (RA0864), UniProt Q9Z3Q2, EC 3.2.1.-
  Location: Secreted
  Function: Cleaves high molecular weight succinoglycan to yield LMW succinoglycan. Dynamically regulates the molecular weight distribution of succinoglycan by cleaving nascent succinoglycan only during a limited period after its synthesis, perhaps before it undergoes a time-dependent change in its conformation or aggregation state (By similarity).
Member: Succinoglycan biosynthesis protein ExoA, gene exoA (RB1082), UniProt P33691, EC 2.4.-.-
  Location: Cell membrane; Multi-pass membrane protein
  Function: Glycosyltransferase required for the synthesis of succinoglycan (EPS I). Needed for the addition of the second sugar (glucose). Catalyzes the formation of a beta-1,3 linkage with the galactose lipid carrier.
Member: UDP-glucose 4-epimerase, gene exoB (RB1065), UniProt P26503, EC 5.1.3.2
  UDP-alpha-D-glucose = UDP-alpha-D-galactose [RHEA:22168]
  Cofactors: NAD(+)
Member: Exopolysaccharide production protein ExoF, gene exoF (RB1068), UniProt Q02728
  Location: Periplasm
  Function: Involved in succinoglycan (EPS I) synthesis. Needed for the addition of the first sugar (galactose) to the isoprenoid carrier.
Member: Succinoglycan biosynthesis protein ExoH, gene exoH (RB1079), UniProt P33692
  Location: Cell membrane; Multi-pass membrane protein
  Function: Required for the succinyl modification of the seventh sugar (glucose) of the octasaccharide subunit of succinoglycan (EPS I).
Member: Succinoglycan biosynthesis protein ExoI, gene exoI (RB1076), UniProt Q52928
Member: Endo-1,3-1,4-beta-glycanase ExoK, gene exoK (RB1080), UniProt P33693, EC 3.2.1.-
  Location: Secreted
  Function: Cleaves high molecular weight succinoglycan to yield LMW succinoglycan. Dynamically regulates the molecular weight distribution of succinoglycan by cleaving nascent succinoglycan only during a limited period after its synthesis, perhaps before it undergoes a time-dependent change in its conformation or aggregation state.
  Evidence for the pathway: experimental (PMID:9560202)
Member: Succinoglycan biosynthesis protein ExoL, gene exoL (RB1081), UniProt P33694, EC 2.-.-.-
  Location: Cytoplasm
  Function: Essential for succinoglycan (EPS I) synthesis and nodule infection. Glycosyltransferase needed for the addition of the third sugar (glucose), catalyzes the formation of a beta-1,4 linkage between the second and third sugars.
Member: Succinoglycan biosynthesis protein ExoM, gene exoM (RB1083), UniProt P33695, EC 2.4.-.-
  Location: Cell inner membrane; Peripheral membrane protein
  Function: Glycosyltransferase required for the synthesis of succinoglycan (EPS I). Needed for the addition of the fourth sugar (glucose), catalyzes the formation of a beta-1,4 linkage between the third acetylated sugar and the fourth sugar.
Member: Succinoglycan biosynthesis protein ExoO, gene exoO (RB1084), UniProt P33697, EC 2.4.-.-
  Location: Cytoplasm
  Function: Glycosyltransferase required for the synthesis of succinoglycan (EPS I). Needed for the addition of the fifth sugar (glucose), catalyzes the formation of a beta-1,6 linkage between the fourth and fifth sugar.
Member: Succinoglycan biosynthesis transport protein ExoP, gene exoP (RB1086), UniProt P33698
  Location: Cell membrane; Multi-pass membrane protein
Member: Exopolysaccharide production protein ExoQ, gene exoQ (RB1067), UniProt Q02729
  Location: Cell membrane; Multi-pass membrane protein
  Function: Involved in the production of exopolysaccharide.
Member: Succinoglycan biosynthesis transport protein ExoT, gene exoT (RB1074), UniProt P33699
  Location: Cell membrane; Multi-pass membrane protein
Member: Succinoglycan biosynthesis protein ExoU, gene exoU (RB1071), UniProt P33700, EC 2.4.-.-
  Location: Cytoplasm
  Function: Glycosyltransferase required for the synthesis of succinoglycan (EPS I). Needed for the addition of the sixth sugar (glucose), catalyzes the formation of a beta-1,6 linkage between the fifth and sixth sugar.
Member: Succinoglycan biosynthesis protein ExoV, gene exoV (RB1072), UniProt P33701
Member: Succinoglycan biosynthesis protein ExoW, gene exoW (RB1073), UniProt P33702, EC 2.4.-.-
  Location: Cell membrane; Peripheral membrane protein
  Function: Glycosyltransferase required for the synthesis of succinoglycan (EPS I). Needed for the addition of the seventh sugar (glucose), catalyzes the formation of a beta-1,3 linkage between the seventh and eighth sugar.
Member: Exopolysaccharide production repressor protein, gene exoX (RB1070), UniProt Q02730
  Location: Cell membrane; Multi-pass membrane protein
  Function: Inhibition of exopolysaccharide synthesis (EPS) and nodulation ability (NOD).
Member: Exopolysaccharide production protein ExoY, gene exoY (RB1069), UniProt Q02731
  Location: Cell membrane; Single-pass membrane protein
  Function: Needed for the addition of the first sugar (galactose) to the isoprenoid carrier. May function as a sugar transferase.
Member: Endo-1,3-1,4-beta-glycanase ExsH, gene exsH (RB1055), UniProt O33680, EC 3.2.1.-
  Location: Secreted
  Function: Cleaves high molecular weight succinoglycan to yield LMW succinoglycan. Dynamically regulates the molecular weight distribution of succinoglycan by cleaving nascent succinoglycan only during a limited period after its synthesis, perhaps before it undergoes a time-dependent change in its conformation or aggregation state.
  Evidence for the pathway: experimental (PMID:9560202)
